AFB1 metabolism leading to hepatocellular carcinoma (HCC)
Comprehensive Review of Dietary Probiotics in Reducing Aflatoxin B1 Toxicity. Dasol Choi, et al. Toxins (Basel). 2025 Oct;17(10). PMC12567907, F1

Pathway of AFB1 metabolism leading to hepatocellular carcinoma (HCC). Created with Biorender.com
